Ppp1r14c (MGI:MGI:1923392)
Organism: Mus musculus
Type: Gene Ontology causal activity model

Annotated activities:
- Ppp1r14c acts causally upstream of or within signal transduction [author statement supported by traceable reference: PMID 11812771]
- Ppp1r14c has protein serine/threonine phosphatase inhibitor activity [direct assay: PMID 11812771]
Other statements:
- Ppp1r14c (located in membrane) [sequence orthology: PMID 11812771]